Regulator: HSPA1A (heat shock protein family A (Hsp70) member 1A)
Species: Homo sapiens
Database: CollecTRI2
Regulator class: transcription cofactor
Content: signed links from curated resources and from text mining of abstracts (ExTRI2); counts in brackets are statements of an increase or a decrease

Activated targets (39):
- HDAC2 (histone deacetylase 2): ExTRI2; PMID 18849323
- GPT (glutamic--pyruvic transaminase): ExTRI2; PMID 26221596
- HSP90AA1 (heat shock protein 90 alpha family class A member 1): ExTRI2 (2 up, 0 down); PMID 24606454, 24736948
- KCNH2 (potassium voltage-gated channel subfamily H member 2): GOA
- MAP2K7 (mitogen-activated protein kinase kinase 7): ExTRI2; PMID 19546256
- CCL5 (C-C motif chemokine ligand 5): ExTRI2; PMID 24133061
- GLB1 (galactosidase beta 1): ExTRI2 (2 up, 0 down); PMID 9012519, 2557196
- NFKBIA (NFKB inhibitor alpha): ExTRI2; PMID 24516376
- IL10 (interleukin 10): ExTRI2; PMID 23940950, 37583307
- BCL2 (BCL2 apoptosis regulator): ExTRI2 (7 up, 0 down); PMID 29395577, 12210785, 36538982, 12354745, 12690470
- APOBEC3G (apolipoprotein B mRNA editing enzyme catalytic subunit 3G): ExTRI2; PMID 20680536
- SPHK1 (sphingosine kinase 1): ExTRI2; PMID 20123033
- HSPB1 (heat shock protein family B (small) member 1): ExTRI2; PMID 16624816
- MDM2 (MDM2 proto-oncogene): ExTRI2; PMID 17332370
- NT5E (5'-nucleotidase ecto): ExTRI2; PMID 10869532
- HSPA1B (heat shock protein family A (Hsp70) member 1B): ExTRI2 (7 up, 0 down); PMID 36754607, 12189176, 19021444, 12112007, 27279016, 11713291, 16119787, 16258366
- GSR (glutathione-disulfide reductase): ExTRI2; PMID 19725984
- SOD2 (superoxide dismutase 2): ExTRI2 (2 up, 0 down); PMID 12354745
- CP (ceruloplasmin): ExTRI2; PMID 17341665
- BECN1 (beclin 1): ExTRI2 (2 up, 0 down); PMID 22001349
- CRH (corticotropin releasing hormone): ExTRI2; PMID 31428055
- EGFR (epidermal growth factor receptor): ExTRI2; PMID 18986301
- ERN1 (endoplasmic reticulum to nucleus signaling 1): ExTRI2; PMID 20625543
- SMPD1 (sphingomyelin phosphodiesterase 1): ExTRI2; PMID 25074941
- XIAP (X-linked inhibitor of apoptosis): ExTRI2 (3 up, 0 down); PMID 29395577, 25394481
- XBP1 (X-box binding protein 1): ExTRI2; PMID 20625543
- HMOX1 (heme oxygenase 1): ExTRI2; PMID 18490853
- HSF1 (heat shock transcription factor 1): ExTRI2 (2 up, 0 down); PMID 16624816
- TLR4 (toll like receptor 4): ExTRI2 (3 up, 0 down); PMID 19405961, 22115967, 28783551
- IL6 (interleukin 6): ExTRI2 (5 up, 4 down); PMID 23156730, 32293462, 15655672, 20852924, 22198139, 29209566, 20093776
- CDK1 (cyclin dependent kinase 1): ExTRI2; PMID 17332370
- YBX1 (Y-box binding protein 1): ExTRI2; PMID 32216017
- ZHX2 (zinc fingers and homeoboxes 2): ExTRI2; PMID 19546256
- CD83 (CD83 molecule): ExTRI2; PMID 16116176
- EPHB1 (EPH receptor B1): ExTRI2; PMID 29374537
- GZMB (granzyme B): ExTRI2; PMID 26278150
- TRIM59 (tripartite motif containing 59): ExTRI2; PMID 24347059
- MPO (myeloperoxidase): ExTRI2; PMID 17947709
- HSPA4 (heat shock protein family A (Hsp70) member 4): ExTRI2 (6 up, 0 down); PMID 24606454, 12489113, 30384997, 24736948, 20388090, 10958354, 8798747, 18372927 and 2 more

Repressed targets (46):
- GSDMD (gasdermin D): ExTRI2; PMID 32282939
- FN1 (fibronectin 1): ExTRI2 (0 up, 2 down); PMID 26851345, 36814356
- CASP3 (caspase 3): ExTRI2 (1 up, 3 down); PMID 25394481, 12354745, 36538982, 11971973
- DUSP1 (dual specificity phosphatase 1): ExTRI2; PMID 12748284
- ERBB2 (erb-b2 receptor tyrosine kinase 2): ExTRI2 (0 up, 2 down); PMID 21297664
- APP (amyloid beta precursor protein): ExTRI2; PMID 30704515
- NOX4 (NADPH oxidase 4): ExTRI2 (0 up, 3 down); PMID 23761196, 26279425
- BAX (BCL2 associated X, apoptosis regulator): ExTRI2 (2 up, 3 down); PMID 36538982, 20807285, 12690470, 22289917
- MAPK1 (mitogen-activated protein kinase 1): ExTRI2 (1 up, 1 down); PMID 12748284, 19546256
- STAM2 (signal transducing adaptor molecule 2): ExTRI2 (0 up, 3 down); PMID 32533962
- FOXO3 (forkhead box O3): ExTRI2 (1 up, 1 down); PMID 27306326, 25903958
- MAPT (microtubule associated protein tau): ExTRI2; PMID 32712350
- CASP9 (caspase 9): ExTRI2; PMID 36538982
- FBXO32 (F-box protein 32): ExTRI2; PMID 25903958
- ACTG2 (actin gamma 2, smooth muscle): ExTRI2 (1 up, 1 down); PMID 18417540, 17884089
- CDKN1A (cyclin dependent kinase inhibitor 1A): ExTRI2; PMID 17332370
- TIMP1 (TIMP metallopeptidase inhibitor 1): ExTRI2; PMID 17884089
- CXCL8 (C-X-C motif chemokine ligand 8): ExTRI2 (1 up, 3 down); PMID 17947709, 23156730, 31098385
- CCL18 (C-C motif chemokine ligand 18): ExTRI2; PMID 31098385
- MAP2K1 (mitogen-activated protein kinase kinase 1): ExTRI2; PMID 12748284
- LIPG (lipase G, endothelial type): ExTRI2; PMID 22792201
- NOS2 (nitric oxide synthase 2): ExTRI2 (0 up, 3 down); PMID 10834299, 20388761, 15625011
- CASP1 (caspase 1): ExTRI2; PMID 32282939
- STAT3 (signal transducer and activator of transcription 3): ExTRI2 (1 up, 1 down); PMID 26851345, 20093776
- SOD1 (superoxide dismutase 1): ExTRI2 (0 up, 3 down); PMID 32712350, 32284329
- SLC12A3 (solute carrier family 12 member 3): ExTRI2; PMID 22027832
- IL18 (interleukin 18): ExTRI2; PMID 32282939
- TNF (tumor necrosis factor): ExTRI2 (5 up, 5 down); PMID 17947709, 20852924, 21094186, 17617616, 37583307, 11229441, 22198139, 18323737 and 2 more
- CTSL (cathepsin L): ExTRI2; PMID 22733363
- SNCA (synuclein alpha): ExTRI2; PMID 32712350
- MAPK8 (mitogen-activated protein kinase 8): ExTRI2 (3 up, 28 down); PMID 9821948, 10400639, 10958679, 11147965, 11157751, 10082520, 9218432, 9880239 and 6 more
- AIFM1 (apoptosis inducing factor mitochondria associated 1): ExTRI2; PMID 12930708
- HMGB1 (high mobility group box 1): ExTRI2; PMID 20097369
- AKT1 (AKT serine/threonine kinase 1): ExTRI2; PMID 22386689
- ASXL2 (ASXL transcriptional regulator 2): ExTRI2; PMID 34659818
- PTK2 (protein tyrosine kinase 2): ExTRI2 (0 up, 2 down); PMID 12611892
- IL1B (interleukin 1 beta): ExTRI2 (1 up, 2 down); PMID 37583307, 32282939, 17617616, 22198139
- THOC5 (THO complex subunit 5): ExTRI2; PMID 30721563
- MAP3K5 (mitogen-activated protein kinase kinase kinase 5): ExTRI2 (0 up, 5 down); PMID 12391142
- RUNX1 (RUNX family transcription factor 1): ExTRI2; PMID 34659818
- MAPK14 (mitogen-activated protein kinase 14): ExTRI2; PMID 9218432
- CDH1 (cadherin 1): ExTRI2 (1 up, 1 down); PMID 36814356, 18417540
- NLRP3 (NLR family pyrin domain containing 3): ExTRI2; PMID 32282939
- VIM (vimentin): ExTRI2; PMID 22940431
- SMAD3 (SMAD family member 3): ExTRI2; PMID 20133478
- GFAP (glial fibrillary acidic protein): ExTRI2; PMID 22940431

Targets with no sign in the literature, given a positive sign by the database's default rules (17):
- BCL2L11 (BCL2 like 11): ExTRI2; PMID 25349785
- CLEC14A (C-type lectin domain containing 14A): ExTRI2; PMID 28878328
- DHFR (dihydrofolate reductase): ExTRI2; PMID 14672716
- DNMT1 (DNA methyltransferase 1): ExTRI2; PMID 24270982
- HLA-C (major histocompatibility complex, class I, C): ExTRI2; PMID 7579351
- HPRT1 (hypoxanthine phosphoribosyltransferase 1): ExTRI2; PMID 24244860
- HSPA8 (heat shock protein family A (Hsp70) member 8): ExTRI2; PMID 9781640
- INS (insulin): ExTRI2; PMID 23325573
- LMO1 (LIM domain only 1): ExTRI2; PMID 11487733
- MIR378A (microRNA 378a): ExTRI2; PMID 21757701
- MSH2 (mutS homolog 2): ExTRI2; PMID 26043026
- NOS3 (nitric oxide synthase 3): ExTRI2; PMID 24270982
- RAF1 (Raf-1 proto-oncogene, serine/threonine kinase): ExTRI2; PMID 19001088
- SDF2 (stromal cell derived factor 2): ExTRI2; PMID 27157913
- SIRT1 (sirtuin 1): ExTRI2; PMID 24270982
- SLC6A4 (solute carrier family 6 member 4): ExTRI2; PMID 25202009
- TP53 (tumor protein p53): ExTRI2; PMID 17332370
